ptger3 (ZFIN:ZDB-GENE-120508-5)
GO-CAM causal activity model. Organism: Danio rerio.

Annotated activities:
- ptger3 acts causally upstream of or within regulation of sprouting angiogenesis [genetic interaction: PMID 28254818]
- ptger3 acts causally upstream of or within positive regulation of sprouting angiogenesis [mutant phenotype: PMID 28254818]
- ptger3 has prostaglandin E receptor activity [direct assay: PMID 23892039]